MLST8: pathway-derived functional interactions
Reactome functional interaction network. Organism: Homo sapiens.

MLST8 acts on [activation, catalysis, inhibition] AKT1.
MLST8 acts on [activation, catalysis] SGK1.
MLST8 acts on [activation] CLIP1, FKBP1A, IRS1, PRKCA, RRN3, SREBF1.
MLST8 acts on [catalysis] HSF1.
MLST8 inhibits (-) [inhibition, same complex, same reaction, shared input] AKT1S1.
MLST8 inhibits (-) [inhibition, same complex, shared input] YWHAB.
MLST8 is acted on by [activation, same complex, same reaction, shared input] RHEB, RRAGA, RRAGB, RRAGC, RRAGD.
MLST8 is acted on by [activation] AKT2, CASTOR1, CASTOR2, GNA11, GNAQ, SAMTOR, SESN1, SESN2, TSC1, TSC2.
MLST8 is acted on by [catalysis] PRKAA1, PRKAA2, PRKAB1, PRKAB2, PRKAG1, PRKAG2, PRKAG3.
MLST8 is functionally linked, without direction, to [activation, catalysis, inhibition, same reaction] RPS6KB1.
MLST8 is functionally linked, without direction, to [activation, catalysis, inhibition] EIF4E, EIF4EBP1.
MLST8 is functionally linked, without direction, to [activation, inhibition] DEPDC5, ITFG2, KICS2, KPTN, MIOS, NPRL2, NPRL3, SEC13, SEH1L, SZT2, WDR24, WDR59.
MLST8 is functionally linked, without direction, to [catalysis, inhibition] MAF1.
MLST8 is functionally linked, without direction, to [same complex, same reaction, shared input] LAMTOR1, LAMTOR2, LAMTOR3, LAMTOR4, LAMTOR5, RPTOR, SLC38A9.
MLST8 is functionally linked, without direction, to [same complex, same reaction] MTOR.
MLST8 is functionally linked, without direction, to [same complex, shared input] ATG101, ATG13, ATP6V0B, ATP6V0C, ATP6V0D1, ATP6V0D2, ATP6V0E1, ATP6V0E2, ATP6V1A, ATP6V1B1, ATP6V1B2, ATP6V1C1, ATP6V1C2, ATP6V1D, ATP6V1E1, ATP6V1E2, ATP6V1F, ATP6V1G1, ATP6V1G2, ATP6V1G3, ATP6V1H, PML, PPARGC1A, RB1CC1, RICTOR, SFN, TCIRG1, ULK1, ULK2, YWHAE, YWHAG, YWHAH, YWHAQ, YWHAZ, YY1.
MLST8 is functionally linked, without direction, to [same complex] DEPTOR, MAPKAP1, PRR5.
MLST8 is functionally linked, without direction, to [same reaction] CCNE1, CDK2.
MLST8 is inhibited by (-) [inhibition] THEM4, TRIB3.